AMP biosynthesis via salvage pathway in Pseudothermotoga lettingae (strain ATCC BAA-301 / DSM 14385 / NBRC 107922 / TMO) (Thermotoga lettingae)

Class: Purine metabolism

Sub-pathway: AMP from ADP
Step 1 of 1: Adenylate kinase, gene adk (Tlet_0600), UniProt A8F4T2, EC 2.7.4.3
  AMP + ATP = 2 ADP [RHEA:12973]
  Location: Cytoplasm
  Function: Catalyzes the reversible transfer of the terminal phosphate group between ATP and AMP. Plays an important role in cellular energy homeostasis and in adenine nucleotide metabolism.
  Evidence for the pathway: by sequence model

Sub-pathway: AMP from adenine
Step 1 of 1: Adenine phosphoribosyltransferase, gene apt (Tlet_1659), UniProt A8F7S9, EC 2.4.2.7
  AMP + diphosphate = 5-phospho-alpha-D-ribose 1-diphosphate + adenine [RHEA:16609]
  Location: Cytoplasm
  Evidence for the pathway: by sequence model
